MNXR121009: reaction in the MetaNetX namespace

Reaction: NADH + butan-2-one + H(+) + O2 = ethyl acetate + NAD(+) + H2O
Mass and charge balanced.
Compounds:
- NADH (MNXM10; chebi:57945), C21H27N7O14P2, charge -2, SMILES NC(=O)C1=CN([C@@H]2O[C@H](COP(=O)([O-])OP(=O)([O-])OC[C@H]3O[C@@H](N4C=NC5=C4N=CN=C5N)[C@H](O)[C@@H]3O)[C@@H](O)[C@H]2O)C=CC1
- butan-2-one (MNXM146122; chebi:28398), C4H8O, charge 0, SMILES CCC(C)=O
- H(+) (MNXM1; mnx:PROTON), H, charge 1, SMILES [H+]
- O2 (MNXM735438; chebi:15379), O2, charge 0, SMILES O=O
- ethyl acetate (MNXM8595; chebi:27750), C4H8O2, charge 0, SMILES CCOC(C)=O
- NAD(+) (MNXM8; chebi:57540), C21H26N7O14P2, charge -1, SMILES NC(=O)C1=CC=C[N+]([C@@H]2O[C@H](COP(=O)([O-])OP(=O)([O-])OC[C@H]3O[C@@H](N4C=NC5=C4N=CN=C5N)[C@H](O)[C@@H]3O)[C@@H](O)[C@H]2O)=C1
- H2O (WATER; mnx:WATER), H2O, charge 0, SMILES [H]O[H]
EC numbers: 1.14.13.M32

The same reaction in each source database:
- MetaCyc RXN-17576: butan-2-one + dioxygen + NADH + H+ => ethyl acetate + NAD+ + H2O
- ModelSEED rxn42740: NADH + O2 + H+ + MEK = H2O + NAD + Ethyl acetate
